Pathway figure: Differential RNA-seq, Multi-Network Analysis and Metabolic Regulation Analysis of Kluyveromyces marxianus Reveals a Compartmentalised Response to Xylose
Paper: Differential RNA-seq, Multi-Network Analysis and Metabolic Regulation Analysis of Kluyveromyces marxianus Reveals a Compartmentalised Response to Xylose. Du Toit W. P. Schabort, et al. PLoS One. 2016;11(6):e0156242. PMC4912071, F10

Caption: Transcript levels for all genes catalysing a reaction were summed. Note the logarithmic scale. Dark grey indicates genes present and constitutively expressed. Light grey indicates genes not found in annotation or combined reactions. For reaction names, see .
